CNIH4 (cornichon homolog 4 (Drosophila))
Signalling relations curated in SPIKE. Organism: Homo sapiens.

- Interacts with: ZNG1A (Y2H) [PMID 17145710]; TNFRSF14 (Y2H) [PMID 17145710, 17353931]; PRKAB1 (Y2H) [PMID 17145710, 17353931]; ILK (Y2H) [PMID 17145710]; TOR1A (Y2H) [PMID 17145710, 17353931]